Curated chemical-gene interactions, Comparative Toxicogenomics Database
Organism: Drosophila melanogaster

Interactions in context:
- SEPHS1 protein results in increased chemical synthesis of the compound (PMID 15121905)
- SPS2 protein results in increased chemical synthesis of the compound (PMID 15121905)

Compound: selenophosphate (MeSH C076818)
